# Cpin_4623 regulon

Organism: Chitinophaga pinensis DSM 2588
Source: RegPrecise 3
Regulator type: Transcription factor
Size: 1 genes in 1 operons
Method: comparative genomics reconstruction; positions are relative to the first gene's start codon

Regulated operons:
- bioB. Site: AACCGGACTAT-(12)-AACTGGCACCT-(4)-ACCTACCGGCA at -110 (score 13.2). Genes: bioB (Cpin_4622): Biotin synthase (EC 2.8.1.6).

Biological process: Metabolite transport
Regulator family: GntR/MocR
Regulator locus tag: Cpin_4623
Regulog: Cpin_4623 - Sphingobacteria
